Organism: Saccharomyces cerevisiae S288C
Source: CYC2008 curated catalogue

Subunits:
ACT1
ARP4
EAF1
EAF3
EAF5
EAF6
EAF7
EPL1
ESA1
SWC4
TRA1
YAF9
YNG2

Method: Affinity Capture-MS
References: PMID 15353583

Complex: NuA4 histone acetyltransferase complex